Quillaic acid 3-O-alpha-L-rhamnosyl-1,3-(beta-D-galactosyl-1,2)-beta-D-glucuronide
KEGG compound C22655
Also called: Quillaic acid 3-O-alpha-L-Rha-(1->3)-[beta-D-Gal-(1->2)]-beta-D-GlcA

Properties:
- Formula: C48H74O20
- Exact mass: 970.4773
- Mol weight: 971.09

Reactions:
- Quillaic acid 3-O-beta-D-galactosyl-1,2-beta-D-glucuronide + UDP-L-rhamnose <=> Quillaic acid 3-O-alpha-L-rhamnosyl-1,3-(beta-D-galactosyl-1,2)-beta-D-glucuronide + UDP (R13154, EC 2.4.1.-)
- Quillaic acid 3-O-alpha-L-rhamnosyl-1,3-(beta-D-galactosyl-1,2)-beta-D-glucuronide <=> Quillaic acid 3-O-alpha-L-rhamnosyl-1,3-(beta-D-galactosyl-1,2)-beta-D-glucuronide-28-O-beta-D-fucoside (R13156)

Pathways:
- Biosynthesis of various plant secondary metabolites (map00999)

Cross-references:
- PubChem: 497620014
